APE Vf biosynthetic gene cluster from Aliivibrio fischeri ES114 (MIBiG BGC0000837)

Organism: Aliivibrio fischeri ES114 (NCBI taxon 312309)
Biosynthetic class: other
Locus: CP000020.2, positions 928348-946886. Evidence linking the locus to the compound: Knock-out studies; Heterologous expression
Annotation: completeness complete, quality questionable.

Compounds
- APE Vf: C22H24O3, 336.1725 Da; SMILES CC1=C(O)C(C)=CC(/C=C/C=C/C=C/C=C/C=C/C=C/C(OC)=O)=C1; bioactivity: antioxidant

Genes, in cluster order
- VF_0841 (AAW85336.1): dehydrogenase. predicted role: biosynthetic, additional; domains Trp_halogenase; EC 1.-.-.-
- VF_0842 (AAW85337.1): putative O-methyltransferase. predicted role: biosynthetic, additional
- VF_0843 (AAW85338.1): lipoprotein, putative
- VF_0844 (AAW85339.1): hypothetical protein
- VF_0845 (AAW85340.1): 1-acyl-sn-glycerol-3-phosphate acyltransferase. predicted role: biosynthetic, additional; EC 2.3.1.51
- VF_0846 (AAW85341.1): acyl carrier protein. predicted role: biosynthetic, additional; domain order PP-binding
- VF_0847 (AAW85342.1): acyl carrier protein. predicted role: biosynthetic, additional; domain order PP-binding
- VF_0848 (AAW85343.1): DNA gyrase subunit B. EC 5.99.1.3
- VF_0849 (AAW85344.1): AMP-(fatty)acid ligase. predicted role: biosynthetic, additional; domain order AMP-binding
- VF_0850 (AAW85345.1): AMP-(fatty)acid ligase
- VF_0851 (AAW85346.1): predicted acyltransferase. predicted role: biosynthetic, additional; domains Glycos_transf_2
- VF_0852 (AAW85347.1): phenylalanine and histidine ammonia-lyase. EC 4.3.1.3
- VF_0853 (AAW85348.1): esterase. EC 3.-.-.-
- VF_0854 (AAW85349.1): hypothetical protein
- VF_0855 (AAW85350.1): transporter. predicted role: biosynthetic, additional
- VF_0856 (AAW85351.1): phospho-N-acetylmuramoyl-pentapeptide- transferase. EC 2.7.8.13
- VF_0857 (AAW85352.1): 3-oxoacyl-(acyl carrier protein) synthase. predicted role: biosynthetic; domain order PKS_KS(Iterative-KS); EC 2.3.1.41
- VF_0858 (AAW85353.1): predicted 3-hydroxylacyl-(acyl carrier protein) dehydratase
- VF_0859 (AAW85354.1): 3-oxoacyl-(acyl-carrier-protein) reductase, putative. predicted role: biosynthetic, additional; domain order PKS_KR; EC 1.1.1.100
- VF_0860 (AAW85355.1): 3-oxoacyl-(acyl carrier protein) synthase. predicted role: biosynthetic; domain order PKS_KS(Iterative-KS); EC 2.3.1.41

References: PMID 25036635